ZNF215 (Homo sapiens): relations recorded in Comparative Toxicogenomics Database
Pathway Commons computed the links between genes from records about chemicals. Many just mean that two genes share a chemical or a treatment in the cited papers.

ZNF215 is affected by CGP 52608 [PMID 28238834]; Lactic Acid [PMID 30851411]; N(alpha)-methyl-L-tryptophan [PMID 31054353]; acrolein [PMID 32699268]; aflatoxin B1 [PMID 27153756]; alpha-pinene [PMID 32699268]; aristolochic acid A [PMID 33212167]; benzo[a]pyrene [PMID 22316170, 27901495, 32234424]; bisphenol A [PMID 31601247]; bisphenol F [PMID 31601247]; butanal [PMID 26079696]; cadmium atom [PMID 35301059]; fulvestrant [PMID 31601247]; methylmercury chloride [PMID 28001369]; nickel sulfate [PMID 22714537]; ozone [PMID 32699268]; sodium arsenite [PMID 17879257, 22714537, 28589171]; temozolomide [PMID 31758290]; trichostatin A [PMID 27188386]; valproic acid [PMID 25979313]; volatile organic compound [PMID 32699268]; vorinostat [PMID 27188386].
ZNF215 is in a complex with RORA.